# SoxR regulon

Organism: Mesorhizobium loti MAFF303099
Source: RegPrecise 3
Regulator type: Transcription factor
Regulation mode: activator (repressor)
Size: 3 genes in 3 operons
Method: comparative genomics reconstruction; positions are relative to the first gene's start codon

Regulated operons:
- soxR. Site: AGCTCAACATAACTTGAGGT at -37 (score 6). Genes: soxR (mlr2720): Redox-sensitive transcriptional activator, MerR family.
- PF03992. Site: ACCTCAACTTAAGTTGAGAT at -75 (score 6.3). Genes: PF03992 (mlr7819): Monooxygenase.
- PF07690. Site: AGCTCAACCGCGGTTGAGGT at -161 (score 5.6). Genes: PF07690 (mlr3125): Permease of the major facilitator superfamily.

Biological process: Superoxide stress response
Effector: Paraquat
Regulator family: MerR
Regulator locus tag: mlr2720
Regulog: SoxR - Rhizobiales
